Diseases of propionyl-CoA catabolism

Organism: Homo sapiens
Source: Reactome R-HSA-9759785

Propionyl-CoA catabolism is the aspect of mitochondrial beta-oxidation affected by the one disease of this process annotated in Reactome.
Evidence (PubMed): 16281286

Part of: Diseases of mitochondrial beta oxidation
Child pathways:
- Defective MUT causes MMAM

Members (sub-pathways included) (2): MMAA, MMUT